Organism: Mycobacterium tuberculosis (strain ATCC 25618 / H37Rv)

Sub-pathway: L-glutamate 5-semialdehyde from L-glutamate
Step 1 of 2: Glutamate 5-kinase, gene proB (Rv2439c), UniProt P9WHU9, EC 2.7.2.11
  L-glutamate + ATP = L-glutamyl 5-phosphate + ADP [RHEA:14877]
  Location: Cytoplasm
  Function: Catalyzes the transfer of a phosphate group to glutamate to form L-glutamate 5-phosphate.
  Evidence for the pathway: by sequence model
Step 2 of 2: Gamma-glutamyl phosphate reductase, gene proA (Rv2427c), UniProt P9WHV1, EC 1.2.1.41
  L-glutamate 5-semialdehyde + phosphate + NADP(+) = L-glutamyl 5-phosphate + NADPH + H(+) [RHEA:19541]
  Location: Cytoplasm
  Function: Catalyzes the NADPH-dependent reduction of L-glutamate 5-phosphate into L-glutamate 5-semialdehyde and phosphate. The product spontaneously undergoes cyclization to form 1-pyrroline-5-carboxylate.
  Evidence for the pathway: by sequence model

Sub-pathway: L-proline from L-glutamate 5-semialdehyde
Step 1 of 1: Pyrroline-5-carboxylate reductase, gene proC (Rv0500), UniProt P9WHU7, EC 1.5.1.2
  L-proline + NADP(+) = (S)-1-pyrroline-5-carboxylate + NADPH + 2 H(+) [RHEA:14109]
  L-proline + NAD(+) = (S)-1-pyrroline-5-carboxylate + NADH + 2 H(+) [RHEA:14105]
  Location: Cytoplasm
  Evidence for the pathway: by sequence model

Pathway: L-proline biosynthesis (amino-acid biosynthesis) in Mycobacterium tuberculosis (strain ATCC 25618 / H37Rv).
